# 3-phosphoglycerate dehydrogenase

Organism: Saccharomyces cerevisiae S288C

## Subunits
D-3-phosphoglycerate dehydrogenase 2 (SER33, UniProt P40510), EC 1.1.1.95
D-3-phosphoglycerate dehydrogenase 1 (SER3, UniProt P40054), EC 1.1.1.95

## Reactions catalysed
3-Phosphoglyceric acid + NAD => NADH + Hydrogen Ion + Phosphohydroxypyruvic acid